MNXR203024: reaction in the MetaNetX namespace

Reaction: L-lysyl-glycine [side 1] = L-lysyl-glycine [side 2]
Mass and charge balanced. Transport between compartments.
Compounds:
- L-lysyl-glycine (MNXM1366884; chebi:191202), C8H18N3O3, charge 1, SMILES [NH3+]CCCC[C@H]([NH3+])C(=O)NCC(=O)[O-]

The same reaction in each source database:
- Rhea 79407: L-lysyl-glycine(out) = L-lysyl-glycine(in)
